Category: Nuclear speckles;Vesicles
Organism: Homo sapiens
Source: HPA subcellular, additional location

Members (4):
- CCDC169, ITGA7, MAPDA, RNF151